# Virginiamycin (USAN/INN)
KEGG drug D06311
Also called: Pristinamycin; Stafac (TN)

## Properties
- Component: Virginiamycin M1, Virginiamycin S1

## Efficacy
- Antibacterial, Food additive (veterinary)

## Interactions
- Drug interaction

## Classification
- Anatomical Therapeutic Chemical (ATC) classification > D DERMATOLOGICALS > D06 ANTIBIOTICS AND CHEMOTHERAPEUTICS FOR DERMATOLOGICAL USE > D06A ANTIBIOTICS FOR TOPICAL USE > D06AX Other antibiotics for topical use > D06AX10 Virginiamycin
- Anatomical Therapeutic Chemical (ATC) classification > J ANTIINFECTIVES FOR SYSTEMIC USE > J01 ANTIBACTERIALS FOR SYSTEMIC USE > J01F MACROLIDES, LINCOSAMIDES AND STREPTOGRAMINS > J01FG Streptogramins > J01FG01 Pristinamycin
- Antimicrobials > Antibacterials > Protein biosynthesis inhibitor > Streptogramin

## Comment
- Streptogramin
- ATC code: D06AX10 J01FG01

## Cross-references
- CAS: 11006-76-1
- PubChem: 47207968
- ChEBI: 87209
- NIKKAJI: J203.507C
